# CcpA - Clostridia-1

Organism: Clostridia-1
Source: RegPrecise 3
Regulator type: Transcription factor
Regulation mode: repressor (activator)
Genomes: Clostridium beijerincki NCIMB 8052 (135 genes); Clostridium perfringens ATCC 13124 (52 genes); Clostridium tetani E88 (35 genes); Clostridium acetobutylicum ATCC 824 (161 genes); Clostridium novyi NT (32 genes); Clostridium botulinum A str. ATCC 3502 (51 genes); Clostridium kluyveri DSM 555 (30 genes); Clostridium butyricum 5521 (129 genes)
Most common sites: ATGAAAATATTTTCAT, TAGAAAAAAATTAAAA, ATATAAAATTTTTAAA, ATGAAAACGTATTAAT, TTTAAAAAAATAATAT, ATTAAAACGTTTAAAA

Regulated gene orthologs, most conserved first:
- tal (Transaldolase (EC 2.2.1.2)): 7 of 8 genomes (Cbei_2386, CPF_0684, CTC00228, CAC1347, NT01CX_0748, CBO1292, CBY_3805)
- glpK (Glycerol kinase (EC 2.7.1.30)): 6 of 8 genomes (Cbei_4509, CPF_2876, CTC01758, CAC1321, NT01CX_0608, CBO2784)
- aroF (2-keto-3-deoxy-D-arabino-heptulosonate-7-phosphate synthase I beta (EC 2.5.1.54)): 5 of 8 genomes (Cbei_4577, CPF_0687, CBO1472, CKL_0784, CBY_1585)
- aroA (5-enolpyruvylshikimate-3-phosphate synthase (EC 2.5.1.19)): 5 of 8 genomes (Cbei_4575, CPF_0689, CBO1473, CKL_0787, CBY_1587)
- glpP (Glycerol uptake operon antiterminator regulatory protein): 5 of 8 genomes (Cbei_4510, CPF_2877, CTC01759, CAC1320, CBO2768)
- glpF (Glycerol uptake facilitator protein): 5 of 8 genomes (Cbei_4511, CPF_1170, CTC01996, NT01CX_0609, CBO2785)
- ptnD (PTS system, mannose-specific IID component (EC 2.7.1.69)): 5 of 8 genomes (Cbei_0713, CPF_0820, CAP0068, CBO2845, CBY_1461)
- nifJ2 (Pyruvate-flavodoxin oxidoreductase (EC 1.2.7.-)): 5 of 8 genomes (Cbei_1853, CAC2229, NT01CX_1854, CBO2760, CBY_3642)
- cggR (Central glycolytic genes regulator): 5 of 8 genomes (CPF_1512, CAC0708, NT01CX_1403, CBO0225, CBY_4067)
- gapC (NAD-dependent glyceraldehyde-3-phosphate dehydrogenase (EC 1.2.1.12)): 5 of 8 genomes (CPF_1511, CAC0709, NT01CX_1404, CBO0226, CBY_4068)
- lrgA (Antiholin-like protein LrgA): 5 of 8 genomes (CAC0612, NT01CX_0754, CBO0324, CKL_2031, CBY_0413)
- lrgB (LrgA-associated membrane protein LrgB): 5 of 8 genomes (CAC0611, NT01CX_0755, CBO0325, CKL_2030, CBY_0412)
- aroB (3-dehydroquinate synthase (EC 4.2.3.4)): 4 of 8 genomes (Cbei_4576, CPF_0688, CKL_0786, CBY_1586)
- aroC (Chorismate synthase (EC 4.2.3.5)): 4 of 8 genomes (Cbei_4574, CPF_0690, CKL_0788, CBY_1588)
- clpB (ATP-dependent chaperone ClpB): 4 of 8 genomes (Cbei_0645, CPF_1681, CBO0409, CKL_2702)
- dhaK (Phosphoenolpyruvate-dihydroxyacetone phosphotransferase (EC 2.7.1.121), dihydroxyacetone binding subunit DhaK): 4 of 8 genomes (Cbei_2148, CTC01762, NT01CX_0689, CBY_0507)
- dhaM (Phosphoenolpyruvate-dihydroxyacetone phosphotransferase (EC 2.7.1.121), ADP-binding subunit DhaL): 4 of 8 genomes (Cbei_2149, CTC01761, NT01CX_0688, CBY_0506)
- dhaL (Phosphoenolpyruvate-dihydroxyacetone phosphotransferase (EC 2.7.1.121), subunit DhaM; DHA-specific IIA component): 4 of 8 genomes (Cbei_2150, CTC01760, NT01CX_0687, CBY_0505)
- galM (Aldose 1-epimerase (EC 5.1.3.3)): 4 of 8 genomes (Cbei_4465, CAC1349, NT01CX_0288, CBY_4133)
- ptnA (PTS system, mannose-specific IIBA component (EC 2.7.1.69)): 4 of 8 genomes (Cbei_0711, CPF_0818, CAP0066, CBY_1459)
- manY (PTS system, mannose-specific IIC component (EC 2.7.1.69)): 4 of 8 genomes (Cbei_0712, CPF_0819, CAP0067, CBY_1460)
- ccpA (Catabolite control protein A, LacI family): 4 of 8 genomes (CPF_2863, CTC00263, CAC3037, NT01CX_0643)
- glcA (L-lactate permease): 4 of 8 genomes (CTC00972, NT01CX_1609, CBO1005, CBY_3256)
- rny (Ribonuclease Y): 4 of 8 genomes (CTC01290, CAC1816, NT01CX_2122, CBO2404)
- mepA (Multi antimicrobial extrusion protein (Na(+)/drug antiporter), MATE family): 4 of 8 genomes (CTC01362, CAC3295, NT01CX_2313, CBO2780)
- agaY (Tagatose-1,6-bisphosphate aldolase GatY (EC 4.1.2.-)): 4 of 8 genomes (CAC2952, NT01CX_1380, CBO0193, CBY_2990)
- pheA (Chorismate mutase I (EC 5.4.99.5) / Prephenate dehydratase (EC 4.2.1.51) # AroHI/PheAIp/ACT domain): 3 of 8 genomes (Cbei_4573, CKL_0789, CBY_1589)
- aroE (Chorismate mutase I (EC 5.4.99.5) / Shikimate 5-dehydrogenase I alpha (EC 1.1.1.25)): 3 of 8 genomes (Cbei_4572, CKL_0790, CBY_1590)
- aroK (Shikimate kinase I (EC 2.7.1.71)): 3 of 8 genomes (Cbei_4571, CKL_0791, CBY_1591)
- niaX (Substrate-specific component NiaX of predicted niacin ECF transporter): 3 of 8 genomes (Cbei_1404, CBO2620, CBY_0041)
- fucO (Lactaldehyde reductase (EC 1.1.1.77)): 3 of 8 genomes (Cbei_0455, CPF_1046, CBY_1562)
- bglP (PTS system, beta-glucoside-specific IIBCA component (EC 2.7.1.69)): 3 of 8 genomes (Cbei_3273, CAC1407, CBY_1093)
- bglH2 (Aryl-phospho-beta-D-glucosidase (EC 3.2.1.86)): 3 of 8 genomes (Cbei_3271, CAC1408, CBY_4097)
- bglC (Beta-glucosidase (EC 3.2.1.21)): 3 of 8 genomes (Cbei_1477, CAC1084, CBY_2069)
- xylB (Ribulokinase (EC 2.7.1.16)): 3 of 8 genomes (Cbei_4452, CAC2612, CBY_2342)
- ltaE (Low-specificity L-threonine aldolase (EC 4.1.2.5)): 3 of 8 genomes (Cbei_4155, CBO2233, CBY_3247)
- malF (Maltose/maltodextrin ABC transporter, permease protein MalF): 3 of 8 genomes (Cbei_0231, CPF_2651, CBY_2941)
- malG (Maltose/maltodextrin ABC transporter, permease protein MalG): 3 of 8 genomes (Cbei_0232, CPF_2650, CBY_2942)
- uxaB (Altronate oxidoreductase (EC 1.1.1.58)): 3 of 8 genomes (Cbei_1833, CAC0695, CBY_0247)
- CAC2689 (Hypothetical protein): 3 of 8 genomes (Cbei_1222, CAC2689, CBO1767)
- uxaA (Altronate hydrolase (EC 4.2.1.7)): 3 of 8 genomes (Cbei_1839, CAC0696, CBY_0246)
- scrK (Fructokinase (EC 2.7.1.4)): 3 of 8 genomes (Cbei_5009, CPF_0734, CAC0424)
- xylR (Transcription repressor of xylose utilization, ROK family): 3 of 8 genomes (Cbei_2385, CAC3673, CBY_2431)
- mutT1 (Mutator mutT protein (7,8-dihydro-8-oxoguanine-triphosphatase) (EC 3.6.1.-)): 3 of 8 genomes (Cbei_2775, CAC2828, CBO2085)
- gldA (Glycerol dehydrogenase (EC 1.1.1.6)): 3 of 8 genomes (CPF_0094, CBO0976, CBY_0508)
- ispF (2-C-methyl-D-erythritol 2,4-cyclodiphosphate synthase (EC 4.6.1.12)): 3 of 8 genomes (CPF_2616, CAC0434, CBY_3009)
- lacR (Transcription regulator of lactose utilization, AraC family): 3 of 8 genomes (CPF_0765, CAC2955, CBY_2984)
- pgk (Phosphoglycerate kinase (EC 2.7.2.3)): 3 of 8 genomes (CPF_1510, CAC0710, CBY_4069)
- hslO (Chaperonin): 3 of 8 genomes (CTC02291, CAC2370, CBY_0564)
- yxkH (Possible polysaccharide deacetylase): 3 of 8 genomes (CTC01186, CAC0436, NT01CX_1328)
- gamP (PTS system, predicted glucoseamine-specific IICBA component): 3 of 8 genomes (CTC00278, CAC0570, CBO2754)
- serB (Phosphoserine phosphatase (EC 3.1.3.3)): 3 of 8 genomes (CTC00969, CAC0263, CKL_1551)
- galR (Transcription regulator of galactose utilization, LacI family): 3 of 8 genomes (CTC00863, CAC2962, CBY_1723)
- galT (Galactose-1-phosphate uridylyltransferase (EC 2.7.7.10)): 3 of 8 genomes (CTC00864, CAC2961, CBY_1724)
- galE (UDP-glucose 4-epimerase (EC 5.1.3.2)): 3 of 8 genomes (CTC00866, CAC2960, CBY_1725)
- licT (Beta-glucoside bgl operon antiterminator, BglG family): 3 of 8 genomes (CAC0422, CBO0654, CBY_4099)
- pykA (Pyruvate carboxyl transferase (EC 6.4.1.1)): 3 of 8 genomes (CAC2660, CBO3312, CKL_0447)
- kdpB (Potassium-transporting ATPase B chain (EC 3.6.3.12) (TC 3.A.3.7.1)): 3 of 8 genomes (CAC3681, CKL_1472, CBY_3687)
- mpg (Mannose-1-phosphate guanylyltransferase (EC 2.7.7.13 ) / Phosphomannomutase (EC 5.4.2.8)): 3 of 8 genomes (CAC2981, NT01CX_0099, CKL_1778)
- ytxC (Putative sporulation protein YtxC): 3 of 8 genomes (CBO3139, CKL_3197, CBY_0558)
- glpA (Glycerol-3-phosphate dehydrogenase (EC 1.1.5.3)): 2 of 8 genomes (Cbei_4508, CPF_2875)
- mtlA (PTS system, mannitol-specific IIBC component (EC 2.7.1.69)): 2 of 8 genomes (Cbei_0242, CAC0154)
- xynD (Beta-xylosidase (EC 3.2.1.37)): 2 of 8 genomes (Cbei_4126, CAC3452)
- xynT (Xyloside transporter XynT): 2 of 8 genomes (Cbei_4125, CAC3422)
- treB (PTS system, trehalose-specific IIB component (EC 2.7.1.69) / PTS system, trehalose-specific IIC component (EC 2.7.1.69)): 2 of 8 genomes (Cbei_2320, CPF_0541)
- ygeY (Putative deacetylase): 2 of 8 genomes (Cbei_1967, CBO2882)
- ygeW (Putative ornithine carbamoyltransferase (EC 2.1.3.3)): 2 of 8 genomes (Cbei_1968, CBO2885)
- cheY (Chemotaxis protein cheY): 2 of 8 genomes (Cbei_4959, CBY_1888)
- cheX (Chemotaxis protein CheX): 2 of 8 genomes (Cbei_4958, CBY_1887)
- livK (Branched-chain amino acid ABC transporter, amino acid-binding protein (TC 3.A.1.4.1)): 2 of 8 genomes (Cbei_5042, CKL_2739)
- livH (High-affinity branched-chain amino acid transport system permease protein (TC 3.A.1.4.1)): 2 of 8 genomes (Cbei_5043, CKL_2743)
- livM (Branched-chain amino acid transport system permease protein (TC 3.A.1.4.1)): 2 of 8 genomes (Cbei_5044, CKL_2742)
- livG (Branched-chain amino acid transport ATP-binding protein (TC 3.A.1.4.1)): 2 of 8 genomes (Cbei_5045, CKL_2741)
- livF (Branched-chain amino acid transport ATP-binding protein (TC 3.A.1.4.1)): 2 of 8 genomes (Cbei_5046, CKL_2740)
- malH (Maltose/maltodextrin ABC transporter, periplasmic component): 2 of 8 genomes (Cbei_0230, CBY_2940)
- malQ (4-alpha-glucanotransferase (amylomaltase) (EC 2.4.1.25)): 2 of 8 genomes (Cbei_0233, CBY_2943)
- kdpX (Uncharacterized protein of kdp operon, kdpX): 2 of 8 genomes (Cbei_2026, CAC3679)
- YkgB (Predicted 6-phosphogluconolactonase): 2 of 8 genomes (Cbei_1278, CAC0086)
- abrB (Transition state regulatory protein AbrB): 2 of 8 genomes (Cbei_4885, CAC3647)
- pagL (Phospho-alpha-glucosidase (EC 3.2.1.122)): 2 of 8 genomes (Cbei_4984, CBO0267)
- glcB (PTS system, maltose and glucose-specific IICBA component (EC 2.7.1.69)): 2 of 8 genomes (Cbei_4983, CBO0268)
- araA (L-arabinose isomerase (EC 5.3.1.4)): 2 of 8 genomes (Cbei_4457, CAC1346)
- bglH (Aryl-phospho-beta-D-glucosidase (EC 3.2.1.86)): 2 of 8 genomes (Cbei_2832, CAC0743)
- uxaC (Uronate isomerase (EC 5.3.1.12)): 2 of 8 genomes (Cbei_1832, CAC0692)
- glnN (Glutamine synthetase type III, GlnN (EC 6.3.1.2)): 2 of 8 genomes (Cbei_0444, CAC2658)
- dak (Dihydroxyacetone kinase, ATP-dependent (EC 2.7.1.29) / FAD-AMP lyase (cyclizing) (EC 4.6.1.15)): 2 of 8 genomes (CPF_0095, CBO0975)
- sdaR (Sugar diacid utilization regulator SdaR): 2 of 8 genomes (CPF_0851, CAC2833)
- nagE (PTS system, N-acetylglucosamine-specific IIABC component (EC 2.7.1.69)): 2 of 8 genomes (CPF_1070, CAC1353)
- fucI (L-fucose isomerase (EC 5.3.1.25)): 2 of 8 genomes (CPF_1048, CBY_1564)
- fucU (L-fucose mutarotase (EC 5.1.3.n2)): 2 of 8 genomes (CPF_1050, CBY_1566)
- fucA (L-fuculose phosphate aldolase (EC 4.1.2.17)): 2 of 8 genomes (CPF_1051, CBY_1567)
- fucP (L-fucose:H+ symporter permease): 2 of 8 genomes (CPF_1052, CBY_1568)
- glsA (Glutaminase (EC 3.5.1.2)): 2 of 8 genomes (CPF_2251, CTC00566)
- spoIVB (Stage IV sporulation protein B): 2 of 8 genomes (CTC01570, CBO1873)
- glcK (Glucokinase (EC 2.7.1.2)): 2 of 8 genomes (CTC00230, CAC2613)
- mglB (Galactose/methyl galactoside ABC transport system, D-galactose-binding periplasmic protein MglB (TC 3.A.1.2.3)): 2 of 8 genomes (CTC00860, CBY_1710)
- mglA (Galactose/methyl galactoside ABC transport system, ATP-binding protein MglA (EC 3.6.3.17)): 2 of 8 genomes (CTC00861, CBY_1711)
- mglC (Galactose/methyl galactoside ABC transport system, permease protein MglC (TC 3.A.1.2.3)): 2 of 8 genomes (CTC00862, CBY_1712)
- pflD (pyruvate formate-lyase): 2 of 8 genomes (CTC00936, CBY_1978)
- pflC (Pyruvate formate-lyase activating enzyme (EC 1.97.1.4)): 2 of 8 genomes (CTC00937, CBY_1977)
- sspA (Small acid-soluble spore protein beta): 2 of 8 genomes (CAC2372, CBY_0566)
- pbp (Penicillin-binding protein): 2 of 8 genomes (CAC3683, CKL_2732)
- xylS (Alpha-xylosidase (EC 3.2.1.177)): 2 of 8 genomes (CAC1085, CBY_2409)
- lacA (Galactose-6-phosphate isomerase, LacA subunit (EC 5.3.1.26)): 2 of 8 genomes (CAC2954, CBY_2988)
- lacB (Galactose-6-phosphate isomerase, LacB subunit (EC 5.3.1.26)): 2 of 8 genomes (CAC2953, CBY_2989)
- lacC (Tagatose-6-phosphate kinase (EC 2.7.1.144)): 2 of 8 genomes (CAC2951, NT01CX_0289)
- galK (Galactokinase (EC 2.7.1.6)): 2 of 8 genomes (CAC2959, CBY_1726)
- kdpC (Potassium-transporting ATPase C chain (EC 3.6.3.12) (TC 3.A.3.7.1)): 2 of 8 genomes (CAC3680, CBY_3686)
- kdpD (Osmosensitive K+ channel histidine kinase KdpD (EC 2.7.3.-)): 2 of 8 genomes (CAC3678, CBY_3684)
- kdpE (Transcription regulator of potassium transport, OmpR family): 2 of 8 genomes (CAC3677, CBY_3683)
- tkt (Transketolase (EC 2.2.1.1)): 2 of 8 genomes (CAC1348, CBY_2345)
- glvA (Maltose-6'-phosphate glucosidase (EC 3.2.1.122)): 2 of 8 genomes (CAC0533, CBO0278)
- pelL2 (Pectate lyase, secreted, polysaccharide lyase family): 2 of 8 genomes (CAC1968, CBY_3715)
- murD (UDP-N-acetylmuramoylalanine--D-glutamate ligase (EC 6.3.2.9)): 2 of 8 genomes (NT01CX_1049, CBO3516)
- aspC1 (Biosynthetic Aromatic amino acid aminotransferase alpha (EC 2.6.1.57)): 2 of 8 genomes (NT01CX_0284, CBO1014)
- kdpA (Potassium-transporting ATPase A chain (EC 3.6.3.12) (TC 3.A.3.7.1)): 2 of 8 genomes (CKL_1471, CBY_3688)
- Cbei_4985 (Predicted transcriptional regulator of glucosides utilization, RpiR family): 1 of 8 genomes (Cbei_4985)
- glvA2 (Maltose-6'-phosphate glucosidase (EC 3.2.1.122)): 1 of 8 genomes (Cbei_4805)
- htd2 (3-hydroxybutyryl-CoA dehydratase (EC 4.2.1.55)): 1 of 8 genomes (Cbei_3349)
- Cbei_3272 (Putative secreted hydrolase): 1 of 8 genomes (Cbei_3272)
- treA (Trehalose-6-phosphate hydrolase (EC 3.2.1.93)): 1 of 8 genomes (Cbei_2321)
- Cbei_2423 (Predicted ABC transporter, periplasmic protein): 1 of 8 genomes (Cbei_2423)
- yqeA (Carbamate kinase (EC 2.7.2.2)): 1 of 8 genomes (Cbei_1969)
- leuA1 (2-isopropylmalate synthase (EC 2.3.3.13)): 1 of 8 genomes (Cbei_2175)
- Cbei_3501 (Predicted carbohydrate ABC transporter, periplasmic substrate-binding protein): 1 of 8 genomes (Cbei_3501)
- Cbei_3500 (Predicted carbohydrate , permease protein): 1 of 8 genomes (Cbei_3500)
- Cbei_3499 (Predicted carbohydrate ABC transporter, permease protein): 1 of 8 genomes (Cbei_3499)
- araF (L-arabinose ABC transporter, substrate-binding periplasmic protein (TC 3.A.1.2.2)): 1 of 8 genomes (Cbei_4450)
- araG (L-arabinose ABC transporter, ATP-binding protein): 1 of 8 genomes (Cbei_4449)
- araH (L-arabinose ABC transporter, permease protein (TC 3.A.1.2.2)): 1 of 8 genomes (Cbei_4448)
- ydiF (Coenzyme A transferase): 1 of 8 genomes (Cbei_2040)
- yxjC (Predicted D-beta-hydroxybutyrate permease): 1 of 8 genomes (Cbei_2041)
- atoE (Short chain fatty acids transporter): 1 of 8 genomes (Cbei_3821)
- hbd2 (3-hydroxybutyryl-CoA dehydrogenase (EC 1.1.1.157)): 1 of 8 genomes (Cbei_3820)
- Cbei_2038 (3-hydroxybutyryl-CoA dehydratase (EC 4.2.1.55)): 1 of 8 genomes (Cbei_2038)
- ypqE (PTS system, glucose-specific IIA component (EC 2.7.1.69)): 1 of 8 genomes (Cbei_4982)
- licH (6-phospho-beta-glucosidase (EC 3.2.1.86)): 1 of 8 genomes (Cbei_4847)
- uxuT (Predicted oligogalacturonide transporter): 1 of 8 genomes (Cbei_4656)
- scrR (Sucrose operon repressor ScrR, LacI family): 1 of 8 genomes (Cbei_5011)
- scrB (Sucrose-6-phosphate hydrolase (EC 3.2.1.26)): 1 of 8 genomes (Cbei_5010)
- CPF_0686 (Hypothetical protein): 1 of 8 genomes (CPF_0686)
- nagJ (O-N-acetylglucosaminidase (EC 3.2.1.169)): 1 of 8 genomes (CPF_0875)
- malE (Maltose/maltodextrin ABC transporter, substrate binding periplasmic protein MalE): 1 of 8 genomes (CPF_2652)
- fucK (L-fuculokinase( EC:2.7.1.51 )): 1 of 8 genomes (CPF_1049)
- CPF_1716 (PTS system, predicted N-acetylgalactosamine-specific IIB component (EC 2.7.1.69)): 1 of 8 genomes (CPF_1716)
- CPF_1715 (PTS system, predicted N-acetylgalactosamine-specific IIC component (EC 2.7.1.69)): 1 of 8 genomes (CPF_1715)
- pulA (Pullulanase (EC 3.2.1.41)): 1 of 8 genomes (CPF_1087)
- CPF_0244 (Predicted hydrolase): 1 of 8 genomes (CPF_0244)
- hom (Homoserine dehydrogenase (EC 1.1.1.3)): 1 of 8 genomes (CTC00886)
- ifcA (Fumarate reductase flavoprotein subunit (EC 1.3.99.1)): 1 of 8 genomes (CTC01488)
- lldR (Transcription regulator of lactate utilization, GntR family): 1 of 8 genomes (CTC00971)
- thlA (Acetyl-CoA acetyltransferase (EC 2.3.1.9)): 1 of 8 genomes (CTC00312)
- msmE (Multiple sugar ABC transporter, substrate-binding protein MsmE): 1 of 8 genomes (CAC3672)
- msmF (Multiple sugar ABC transporter, membrane-spanning permease protein MsmF): 1 of 8 genomes (CAC3671)
- msmG (Multiple sugar ABC transporter, membrane-spanning permease protein MsmG): 1 of 8 genomes (CAC3670)
- frlC (Predicted isomerase): 1 of 8 genomes (CAC3499)
- frlD (Fructoselysine kinase (EC 2.7.1.-)): 1 of 8 genomes (CAC3498)
- pelL (Predicted pectate lyase related protein, secreted): 1 of 8 genomes (CAC0812)
- CAC0813 (Hypothetical protein): 1 of 8 genomes (CAC0813)
- CAC0635 (Hypothetical protein): 1 of 8 genomes (CAC0635)
- CAC1044 (putative oxidoreductase): 1 of 8 genomes (CAC1044)
- CAC0270 (Hypothetical protein): 1 of 8 genomes (CAC0270)
- lacF (PTS system, lactose-specific IIA component (EC 2.7.1.69)): 1 of 8 genomes (CAC2965)
- lacE (PTS system, lactose-specific IIBC component (EC 2.7.1.69)): 1 of 8 genomes (CAC2964)
- lacG (6-phospho-beta-galactosidase (EC 3.2.1.85)): 1 of 8 genomes (CAC2963)
- arb43 (Alpha-L-arabinofuranosidase II precursor (EC 3.2.1.55)): 1 of 8 genomes (CAC1529)
- araT (Putative arabinoside transporter): 1 of 8 genomes (CAC1530)
- CAC2810 (Possible secreted glucoamylase): 1 of 8 genomes (CAC2810)
- ptgA (PTS system, glucose-specific IIA component (EC 2.7.1.69)): 1 of 8 genomes (CAC3427)
- manB (Beta-mannanase ManB-like enzyme): 1 of 8 genomes (CAC0538)
- xylS2 (Alpha-xylosidase (EC 3.2.1.177)): 1 of 8 genomes (CAC2252)
- amyA (Alpha-amylase (EC 3.2.1.1)): 1 of 8 genomes (CAP0098)
- oppA (Oligopeptide ABC transporter, periplasmic oligopeptide-binding protein OppA (TC 3.A.1.5.1)): 1 of 8 genomes (CAC0176)
- oppB (Oligopeptide transport system permease protein OppB (TC 3.A.1.5.1)): 1 of 8 genomes (CAC0177)
- oppC (Oligopeptide transport system permease protein OppC (TC 3.A.1.5.1)): 1 of 8 genomes (CAC0178)
- oppD (Oligopeptide transport ATP-binding protein OppD (TC 3.A.1.5.1)): 1 of 8 genomes (CAC0179)
- oppF (Oligopeptide transport ATP-binding protein OppF (TC 3.A.1.5.1)): 1 of 8 genomes (CAC0180)
- yvbX (Putative peptidoglycan hydrolase YvbX, not involved in spore germination): 1 of 8 genomes (CAC1556)
- tpi (Triosephosphate isomerase (EC 5.3.1.1)): 1 of 8 genomes (CAC0711)
- pgm (2,3-bisphosphoglycerate-independent phosphoglycerate mutase (EC 5.4.2.1)): 1 of 8 genomes (CAC0712)
- eno (Enolase (EC 4.2.1.11)): 1 of 8 genomes (CAC0713)
- kdpA/atkA (Potassium-transporting ATPase A chain (EC 3.6.3.12) (TC 3.A.3.7.1)): 1 of 8 genomes (CAC3682)
- CAC3648 (Acetyltransferase): 1 of 8 genomes (CAC3648)
- xylT (Arabinose-proton symporter): 1 of 8 genomes (CAC1345)
- araD (L-ribulose-5-phosphate 4-epimerase (EC 5.1.3.4)): 1 of 8 genomes (CAC1341)
- eglA (Endo-1,4-beta glucanase (EC 3.2.1.4) (fused to two ricin-B-like domains)): 1 of 8 genomes (CAC0706)
- sacA (Sucrose-6-phosphate hydrolase (EC 3.2.1.26)): 1 of 8 genomes (CAC0425)
- CAP0160 (Predicted cell-surface chitinase): 1 of 8 genomes (CAP0160)
- araE (Arabinose-proton symporter): 1 of 8 genomes (CAC1339)
- lipG (Putative hydrolase): 1 of 8 genomes (CAP0097)
- ipyR (Inorganic pyrophosphatase): 1 of 8 genomes (CAP0096)
- solR (Transcription regulator of butanol and acetone formation): 1 of 8 genomes (CAP0161)
- gluA (Periplasmic beta-glucosidase family protein): 1 of 8 genomes (CAC1075)
- licB (PTS system, cellobiose-specific IIB component (EC 2.7.1.69)): 1 of 8 genomes (CAC0384)
- licC (PTS system, cellobiose-specific IIC component (EC 2.7.1.69)): 1 of 8 genomes (CAC0386)
- fruA (Fructanase (EC 3.2.1.80) / Levanase (EC 3.2.1.65)): 1 of 8 genomes (CAC1462)
- ganA (Arabinogalactan endo-1,4-beta-galactosidase): 1 of 8 genomes (CAC2570)
- pgl (Polygalacturonase (EC 3.2.1.15)): 1 of 8 genomes (CAC0355)
- cca (tRNA nucleotidyltransferase, CC-adding (EC 2.7.7.21)): 1 of 8 genomes (NT01CX_0749)
- agaS (Galactosamine-6-phosphate isomerase): 1 of 8 genomes (NT01CX_0292)
- nagA (N-acetylglucosamine-6-phosphate deacetylase (EC 3.5.1.25)): 1 of 8 genomes (NT01CX_0291)
- glvC (PTS system, maltose-specific IIBC component (EC 2.7.1.69)): 1 of 8 genomes (CBO0277)
- arcD (Putative arginine/ornithine antiporter): 1 of 8 genomes (CBO0529)
- yjiM (2-hydroxyglutaryl-CoA dehydratase, beta subunit family protein): 1 of 8 genomes (CBO3245)
- ygfK (Glutamate synthase [NADPH] small chain (EC 1.4.1.13)): 1 of 8 genomes (CBO2884)
- CKL_0783 (Hypothetical protein): 1 of 8 genomes (CKL_0783)
- tyrA (Prephenate and/or arogenate dehydrogenase (unknown specificity) (EC 1.3.1.12)(EC 1.3.1.43)): 1 of 8 genomes (CKL_0785)
- yrvJ (N-acetylmuramoyl-L-alanine amidase): 1 of 8 genomes (CKL_0782)
- CBY_0862 (PTS system, cellobiose-specific IIC component (EC 2.7.1.69)): 1 of 8 genomes (CBY_0862)
- bglA (6-phospho-beta-glucosidase (EC 3.2.1.86)): 1 of 8 genomes (CBY_0866)
- nanE (N-acetylmannosamine-6-phosphate 2-epimerase (EC 5.1.3.9)): 1 of 8 genomes (CBY_0842)
- nanA (N-acetylneuraminate lyase (EC 4.1.3.3)): 1 of 8 genomes (CBY_0841)
- nanK (N-acetylmannosamine kinase (EC 2.7.1.60)): 1 of 8 genomes (CBY_0838)
- siaR (Transcription regulator of sialic acid utilization, RpiR family): 1 of 8 genomes (CBY_0837)
- agaN (Alpha-galactosidase (EC 3.2.1.22)): 1 of 8 genomes (CBY_1729)
- pelX (Pectate lyase (EC 4.2.2.9)): 1 of 8 genomes (CBY_2353)
- manA (Mannose-6-phosphate isomerase (EC 5.3.1.8)): 1 of 8 genomes (CBY_1661)
- Cbei_4468 (Transcriptional regulator, GntR family): 1 of 8 genomes (CBY_2071)
- cbgA (Beta-galactosidase (EC 3.2.1.23)): 1 of 8 genomes (CBY_4134)
- galU (UTP-glucose-1-phosphate uridylyltransferase (EC 2.7.7.9)): 1 of 8 genomes (CBY_1554)
- CBY_2985 (PTS system, putative lactose-specific IIBC component (EC 2.7.1.69)): 1 of 8 genomes (CBY_2985)
- CBY_2986 (PTS system, putative lactose-specific IIB component (EC 2.7.1.69)): 1 of 8 genomes (CBY_2986)
- CBY_2987 (PTS system, putative lactose-specific IIC component (EC 2.7.1.69)): 1 of 8 genomes (CBY_2987)
- kduD (2-deoxy-D-gluconate 3-dehydrogenase (EC 1.1.1.125)): 1 of 8 genomes (CBY_0245)
- ulaE (L-ribulose-5-phosphate 3-epimerase (EC 5.1.3.22)): 1 of 8 genomes (CBY_3808)
- tkt2 (Putative transketolase): 1 of 8 genomes (CBY_3807)
- tkt3 (Transketolase): 1 of 8 genomes (CBY_3806)
- rpe (Ribulose-phosphate 3-epimerase (EC 5.1.3.1)): 1 of 8 genomes (CBY_3804)
- CBY_0239 (Glycoside hydrolase): 1 of 8 genomes (CBY_0239)

Biological process: Carbohydrate metabolism
Effector: HPr, phosphocarrier protein
Regulator family: LacI
